SBML model, repository matthiaskoenig/sbmlutils: NNF.ode

XPP model
This model was converted from XPP ode format to SBML using sbmlutils-0.1.5a6.
########################################################################## # Simple model of circadian clock with NNF structure # Generated: 12-Sep-2012 00:40:09 # Generated by Jae Kyoung Kim and Daniel Forger by using SBtoolbox2 # This file can be used by XPPAUT for simulation and # bifurcation analysis. ##########################################################################
######################################################## # DIFFERENTIAL EQUATIONS ######################################################## M'=ao*(A-P-Kd+((A-P-Kd)^2+4*A*Kd)^0.5)/(2*A)-bo*M Pc'=at*M-bt*Pc P'=ah*Pc-bh*P R'=ro*(A-P-Kd+((A-P-Kd)^2+4*A*Kd)^0.5)/(2*A)-do*R A'=rt/R-dt*A
######################################################## # PARAMETERS ######################################################## param ao=1 param at=1 param ah=1 param bo=1 param bt=1 param bh=1 param ro=1 param rt=0.0043 param do=0.2 param dt=0.2 param Kd=1e-05
######################################################## # FUNCTIONS ######################################################## power(x,y)=x^y
######################################################## # INITIAL CONDITIONS ######################################################## M(0)=0.1 Pc(0)=0.1 P(0)=0.1 R(0)=0.1 A(0)=0.1
######################################################## # INTEGRATOR SETTINGS AND DONE ######################################################## @ method=stiff @ bounds=100000 @ maxstor=20000 done
This file has been produced by sbmlutils.
Copyright © 2017 Matthias Koenig
Redistribution and use of any part of this model, with or without modification, are permitted provided that the following conditions are met:
Redistributions of this SBML file must retain the above copyright notice, this list of conditions and the following disclaimer.
Redistributions in a different form must reproduce the above copyright notice, this list of conditions and the following disclaimer in the documentation and/or other materials provided with the distribution.


Rules and equations
- d(m)/dt = ao * (a - p - kd + ((a - p - kd)^2 + 4 * a * kd)^0.5) / (2 * a) - bo * m
- d(pc)/dt = at * m - bt * pc
- d(p)/dt = ah * pc - bh * p
- d(r)/dt = ro * (a - p - kd + ((a - p - kd)^2 + 4 * a * kd)^0.5) / (2 * a) - do * r
- d(a)/dt = rt / r - dt * a
- t = time

Functions
- max(x, y) = {x if x > y; otherwise y}
- min(x, y) = {x if x < y; otherwise y}
- heav(x) = {0 if x < 0; 0.5 if x = 0; 1 if x > 0; otherwise 0}
- mod(x, y) = {x - y * ceiling(x / y) if x < 0 xor y < 0; otherwise x - y * floor(x / y)}

Parameters
ao (ao = 1) = 1; at (at = 1) = 1; ah (ah = 1) = 1; bo (bo = 1) = 1; bt (bt = 1) = 1; bh (bh = 1) = 1; ro (ro = 1) = 1; rt (rt = 0.0043) = 0.0043; do (do = 0.2) = 0.2; dt (dt = 0.2) = 0.2; kd (kd = 1e-05) = 1e-05; m (m = 0.1) = 0.1
pc (pc = 0.1) = 0.1; p (p = 0.1) = 0.1; r (r = 0.1) = 0.1; a (a = 0.1) = 0.1